A KEGG ortholog group

Functional classification
KEGG Orthology (KO) > Not Included in Pathway or Brite > Unclassified: signaling and cellular processes > Others

Name of this ortholog: bacterioferritin-associated ferredoxin
KEGG ortholog K02192
Symbol: bfd

Genes in model organisms
Escherichia coli K-12 MG1655: bfd
Pseudomonas aeruginosa PAO1: PA3530
Synechocystis sp. PCC 6803: ssl2250

Cross-references
COG: COG2906
